Caption: piRNA biogenesis. After piRNA transcription, their precursors are transferred into the cytoplasm in order to become mature through either the primary pathway or the ping-pong cycle
Paper: Epigenetic roles of PIWI proteins and piRNAs in colorectal cancer. Fatemeh Sadoughi, et al. Cancer Cell Int. 2021;21:328. PMC8243752, F1
Pathway figure: Epigenetic roles of PIWI proteins and piRNAs in colorectal cancer
